MNXR188776: Catechol O-Methyltransferase

Reaction: 3-O-methyl-L-dopa + S-adenosyl-L-homocysteine + H(+) = S-adenosyl-L-methionine + L-dopa
Mass and charge balanced.
Compounds:
- 3-O-methyl-L-dopa (MNXM10073; chebi:133668), C10H13NO4, charge 0, SMILES COC1=C(O)C=CC(C[C@H]([NH3+])C(=O)[O-])=C1
- S-adenosyl-L-homocysteine (MNXM1102167; chebi:57856), C14H20N6O5S, charge 0, SMILES NC1=NC=NC2=C1N=CN2[C@@H]1O[C@H](CSCC[C@H]([NH3+])C(=O)[O-])[C@@H](O)[C@H]1O
- H(+) (MNXM1; mnx:PROTON), H, charge 1, SMILES [H+]
- S-adenosyl-L-methionine (MNXM1363767; chebi:59789), C15H23N6O5S, charge 1, SMILES C[S+](CC[C@H]([NH3+])C(=O)[O-])C[C@H]1O[C@@H](N2C=NC3=C2N=CN=C3N)[C@H](O)[C@@H]1O
- L-dopa (MNXM279; chebi:57504), C9H11NO4, charge 0, SMILES [NH3+][C@@H](CC1=CC=C(O)C(O)=C1)C(=O)[O-]
EC numbers: 2.1.1.6 (catechol O-methyltransferase)

The same reaction in each source database:
- BiGG RE2122C (Catechol O-Methyltransferase): S-Adenosyl-L-homocysteine + H+ + 3-O-methyldopa = S-Adenosyl-L-methionine + 3,4-Dihydroxy-L-phenylalanine
- MetaCyc RXN-10870: S-adenosyl-L-methionine + L-dopa => 3-O-methyldopa + S-adenosyl-L-homocysteine + H+
- Rhea 72259: L-dopa + S-adenosyl-L-methionine = 3-O-methyl-L-dopa + S-adenosyl-L-homocysteine + H(+)
- ModelSEED rxn19266 (L-dopa O-methyltransferase; RXN-10870.c): S-Adenosyl-L-methionine + L-Dopa = S-Adenosyl-homocysteine + H+ + 3-O-methyldopa
- VMH RE2122C: S-Adenosyl-L-methionine + L-dopa => h + S-Adenosyl-L-homocysteine + 3-O-methyldopa
